One subsystem of iECBD_1354, a genome-scale metabolic model of Escherichia coli 'BL21-Gold(DE3)pLysS AG': 246 reactions and 24 genes (part 2 of 2).

- 2-Acyl-sn-glycero-3-phosphoglycerol (n-C18:1) + ATP + Octadecenoate (n-C18:1) → AMP + Phosphatidylglycerol (dioctadec-11-enoyl, n-C18:1) + Diphosphate in the cytosol. 2-acyl-glycerophospho-glycerol acyltransferase (n-C18:1), encoded by ECBD_0888.
- Acetol cytosol + H+ + Nicotinamide adenine dinucleotide - reduced → (R)-Propane-1,2-diol + Nicotinamide adenine dinucleotide in the cytosol. Aldose reductase (acetol), encoded by ECBD_4078.
- Sn-Glycero-3-phosphocholine + H2O → Choline + Glycerol 3-phosphate + H+ in the cytosol. Glycerophosphodiester phosphodiesterase (Glycerophosphocholine) (EC 3.1.4.46, 3.1.4.2), encoded by ECBD_0292.
- Sn-Glycero-3-phosphocholine + H2O → Choline + Glycerol 3-phosphate + H+ in the periplasm. Glycerophosphodiester phosphodiesterase (Glycerophosphocholine) (EC 3.1.4.46, 3.1.4.2), encoded by ECBD_1421.
- Glycerophosphoserine + H2O → Glycerol 3-phosphate + H+ + L-Serine in the cytosol. Glycerophosphodiester phosphodiesterase (Glycerophosphoserine) (EC 3.1.4.46), encoded by ECBD_0292.
- Glycerophosphoserine + H2O → Glycerol 3-phosphate + H+ + L-Serine in the periplasm. Glycerophosphodiester phosphodiesterase (Glycerophosphoserine) (EC 3.1.4.46), encoded by ECBD_1421.
- Sn-Glycero-3-phospho-1-inositol + H2O → Glycerol 3-phosphate + H+ + Myo-Inositol in the cytosol. Glycerophosphodiester phosphodiesterase (Glycerophosphoinositol) (EC 3.1.4.44), encoded by ECBD_0292.
- Sn-Glycero-3-phospho-1-inositol + H2O → Glycerol 3-phosphate + H+ + Myo-Inositol in the periplasm. Glycerophosphodiester phosphodiesterase (Glycerophosphoinositol) (EC 3.1.4.44), encoded by ECBD_1421.
- 2-dodecanoyl-sn-glycerol 3-phosphate + H2O → Dodecanoate (n-C12:0) + Glycerol 3-phosphate + 2 H+ in the cytosol. Lysophospholipase L2 (2-acylglycerophosphotidate, n-C12:0) (EC 3.1.1.5), encoded by ECBD_4213.
- 2-tetradecanoyl-sn-glycerol 3-phosphate + H2O → Glycerol 3-phosphate + 2 H+ + Tetradecanoate (n-C14:0) in the cytosol. Lysophospholipase L2 (2-acylglycerophosphotidate, n-C14:0) (EC 3.1.1.5), encoded by ECBD_4213.
- 2-tetradec-7-enoyl-sn-glycerol 3-phosphate + H2O → Glycerol 3-phosphate + 2 H+ + Tetradecenoate (n-C14:1) in the cytosol. Lysophospholipase L2 (2-acylglycerophosphotidate, n-C14:1) (EC 3.1.1.5), encoded by ECBD_4213.
- 2-hexadecanoyl-sn-glycerol 3-phosphate + H2O → Glycerol 3-phosphate + 2 H+ + Hexadecanoate (n-C16:0) in the cytosol. Lysophospholipase L2 (2-acylglycerophosphotidate, n-C16:0) (EC 3.1.1.5), encoded by ECBD_4213.
- 2-hexadec-9-enoyl-sn-glycerol 3-phosphate + H2O → Glycerol 3-phosphate + 2 H+ + Hexadecenoate (n-C16:1) in the cytosol. Lysophospholipase L2 (2-acylglycerophosphotidate, n-C16:1), encoded by ECBD_4213.
- 2-octadecanoyl-sn-glycerol 3-phosphate + H2O → Glycerol 3-phosphate + 2 H+ + Octadecanoate (n-C18:0) in the cytosol. Lysophospholipase L2 (2-acylglycerophosphotidate, n-C18:0) (EC 3.1.1.5), encoded by ECBD_4213.
- 2-octadec-11-enoyl-sn-glycerol 3-phosphate + H2O → Glycerol 3-phosphate + 2 H+ + Octadecenoate (n-C18:1) in the cytosol. Lysophospholipase L2 (2-acylglycerophosphotidate, n-C18:1), encoded by ECBD_4213.
- 2-Acyl-sn-glycero-3-phosphoethanolamine (n-C12:0) + H2O → Dodecanoate (n-C12:0) + Sn-Glycero-3-phosphoethanolamine + H+ in the cytosol. Lysophospholipase L2 (2-acylglycerophosphoethanolamine, n-C12:0), encoded by ECBD_4213.
- 2-Acyl-sn-glycero-3-phosphoethanolamine (n-C14:0) + H2O → Sn-Glycero-3-phosphoethanolamine + H+ + Tetradecanoate (n-C14:0) in the cytosol. Lysophospholipase L2 (2-acylglycerophosphoethanolamine, n-C14:0), encoded by ECBD_4213.
- 2-Acyl-sn-glycero-3-phosphoethanolamine (n-C14:1) + H2O → Sn-Glycero-3-phosphoethanolamine + H+ + Tetradecenoate (n-C14:1) in the cytosol. Lysophospholipase L2 (2-acylglycerophosphoethanolamine, n-C14:1), encoded by ECBD_4213.
- 2-Acyl-sn-glycero-3-phosphoethanolamine (n-C16:0) + H2O → Sn-Glycero-3-phosphoethanolamine + H+ + Hexadecanoate (n-C16:0) in the cytosol. Lysophospholipase L2 (2-acylglycerophosphoethanolamine, n-C16:0) (EC 3.1.1.5), encoded by ECBD_4213.
- 2-Acyl-sn-glycero-3-phosphoethanolamine (n-C16:1) + H2O → Sn-Glycero-3-phosphoethanolamine + H+ + Hexadecenoate (n-C16:1) in the cytosol. Lysophospholipase L2 (2-acylglycerophosphoethanolamine, n-C16:1), encoded by ECBD_4213.
- 2-Acyl-sn-glycero-3-phosphoethanolamine (n-C18:0) + H2O → Sn-Glycero-3-phosphoethanolamine + H+ + Octadecanoate (n-C18:0) in the cytosol. Lysophospholipase L2 (2-acylglycerophosphoethanolamine, n-C18:0) (EC 3.1.1.5), encoded by ECBD_4213.
- 2-Acyl-sn-glycero-3-phosphoethanolamine (n-C18:1) + H2O → Sn-Glycero-3-phosphoethanolamine + H+ + Octadecenoate (n-C18:1) in the cytosol. Lysophospholipase L2 (2-acylglycerophosphoethanolamine, n-C18:1), encoded by ECBD_4213.
- 2-Acyl-sn-glycero-3-phosphoglycerol (n-C12:0) + H2O → Dodecanoate (n-C12:0) + Glycerophosphoglycerol + H+ in the cytosol. Lysophospholipase L2 (2-acylglycerophosphoglycerol, n-C12:0), encoded by ECBD_4213.
- 2-Acyl-sn-glycero-3-phosphoglycerol (n-C14:0) + H2O → Glycerophosphoglycerol + H+ + Tetradecanoate (n-C14:0) in the cytosol. Lysophospholipase L2 (2-acylglycerophosphoglycerol, n-C14:0), encoded by ECBD_4213.
- 2-Acyl-sn-glycero-3-phosphoglycerol (n-C14:1) + H2O → Glycerophosphoglycerol + H+ + Tetradecenoate (n-C14:1) in the cytosol. Lysophospholipase L2 (2-acylglycerophosphoglycerol, n-C14:1), encoded by ECBD_4213.
- 2-Acyl-sn-glycero-3-phosphoglycerol (n-C16:0) + H2O → Glycerophosphoglycerol + H+ + Hexadecanoate (n-C16:0) in the cytosol. Lysophospholipase L2 (2-acylglycerophosphoglycerol, n-C16:0), encoded by ECBD_4213.
- 2-Acyl-sn-glycero-3-phosphoglycerol (n-C16:1) + H2O → Glycerophosphoglycerol + H+ + Hexadecenoate (n-C16:1) in the cytosol. Lysophospholipase L2 (2-acylglycerophosphoglycerol, n-C16:1), encoded by ECBD_4213.
- 2-Acyl-sn-glycero-3-phosphoglycerol (n-C18:0) + H2O → Glycerophosphoglycerol + H+ + Octadecanoate (n-C18:0) in the cytosol. Lysophospholipase L2 (2-acylglycerophosphoglycerol, n-C18:0), encoded by ECBD_4213.
- 2-Acyl-sn-glycero-3-phosphoglycerol (n-C18:1) + H2O → Glycerophosphoglycerol + H+ + Octadecenoate (n-C18:1) in the cytosol. Lysophospholipase L2 (2-acylglycerophosphoglycerol, n-C18:1), encoded by ECBD_4213.
- H2O + Phosphatidylglycerophosphate (didodecanoyl, n-C12:0) → Phosphatidylglycerol (didodecanoyl, n-C12:0) + Phosphate in the periplasm. Phosphatidylglycerol phosphate phosphatase (periplasm, n-C14:0) (EC 3.1.3.27), encoded by ECBD_3243 or ECBD_2341.
- 2 Phosphatidylglycerol (didodecanoyl, n-C12:0) ⇌ Cardiolipin (tetradodecanoyl, n-C12:0) + Glycerol in the periplasm. Cardiolipin synthase (periplasmic, n-C12:0), encoded by ECBD_2834 or ECBD_2373.
- Cardiolipin (tetradodecanoyl, n-C12:0) + H2O → H+ + 1,2-didodecanoyl-sn-glycerol 3-phosphate + Phosphatidylglycerol (didodecanoyl, n-C12:0) in the periplasm. Cardiolipin hydrolase (periplasm, n-C12:0), no gene assigned.
- H2O + 1,2-didodecanoyl-sn-glycerol 3-phosphate → 1,2-Diacyl-sn-glycerol (didodecanoyl, n-C12:0) + Phosphate in the periplasm. Phosphatidate phosphatase (periplasmic, n-C12:0), encoded by ECBD_2341.
- H2O + 1,2-didodecanoyl-sn-glycerol 3-phosphate → 2-dodecanoyl-sn-glycerol 3-phosphate + Dodecanoate (n-C12:0) in the periplasm. Phospholipase A1 (phosphatidate, n-C12:0) (periplasm) (EC 3.1.1.32), encoded by ECBD_4217.
- H2O + 1,2-didodecanoyl-sn-glycerol 3-phosphate → 1-dodecanoyl-sn-glycerol 3-phosphate + Dodecanoate (n-C12:0) + H+ in the periplasm. Phospholipase A2 (phosphatidate, n-C12:0) (periplasm) (EC 3.1.1.4), encoded by ECBD_4217.
- 1-dodecanoyl-sn-glycerol 3-phosphate + H2O → Dodecanoate (n-C12:0) + Glycerol 3-phosphate + H+ in the periplasm. Lysophospholipase L1 (2-acylglycerophosphotidate, n-C12:0) (periplasm) (EC 3.1.1.5), encoded by ECBD_3162.
- H2O + Phosphatidylglycerol (didodecanoyl, n-C12:0) → 2-Acyl-sn-glycero-3-phosphoglycerol (n-C12:0) + Dodecanoate (n-C12:0) + H+ in the periplasm. Phospholipase A1 (phosphatidylglycerol, n-C12:0) (periplasm), encoded by ECBD_4217.
- H2O + Phosphatidylglycerol (didodecanoyl, n-C12:0) → 1-Acyl-sn-glycero-3-phosphoglycerol (n-C12:0) + Dodecanoate (n-C12:0) + H+ in the periplasm. Phospholipase A2 (phosphatidylglycerol, n-C12:0) (periplasm), encoded by ECBD_4217.
- 1-Acyl-sn-glycero-3-phosphoglycerol (n-C12:0) + H2O → Dodecanoate (n-C12:0) + Glycerophosphoglycerol + H+ in the periplasm. Lysophospholipase L1 (2-acylglycerophosphoglycerol, n-C12:0) (periplasm), encoded by ECBD_3162.
- Glycerophosphoglycerol + H2O → Glycerol 3-phosphate + Glycerol + H+ in the periplasm. Glycerophosphodiester phosphodiesterase (Glycerophosphoglycerol) (EC 3.1.4.46), encoded by ECBD_1421.
- 2 Phosphatidylglycerol (ditetradecanoyl, n-C14:0) ⇌ Cardiolipin (tetratetradecanoyl, n-C14:0) + Glycerol in the periplasm. Cardiolipin synthase (periplasmic, n-C14:0), encoded by ECBD_2373 or ECBD_2834.
- Cardiolipin (tetratetradecanoyl, n-C14:0) + H2O → H+ + 1,2-ditetradecanoyl-sn-glycerol 3-phosphate + Phosphatidylglycerol (ditetradecanoyl, n-C14:0) in the periplasm. Cardiolipin hydrolase (periplasm, n-C14:0), no gene assigned.
- H2O + 1,2-ditetradecanoyl-sn-glycerol 3-phosphate → 1,2-Diacyl-sn-glycerol (ditetradecanoyl, n-C14:0) + Phosphate in the periplasm. Phosphatidate phosphatase (periplasmic, n-C14:0), encoded by ECBD_2341.
- H2O + 1,2-ditetradecanoyl-sn-glycerol 3-phosphate → 2-tetradecanoyl-sn-glycerol 3-phosphate + Tetradecanoate (n-C14:0) in the periplasm. Phospholipase A1 (phosphatidate, n-C14:0) (periplasm) (EC 3.1.1.32), encoded by ECBD_4217.
- H2O + 1,2-ditetradecanoyl-sn-glycerol 3-phosphate → 1-tetradecanoyl-sn-glycerol 3-phosphate + H+ + Tetradecanoate (n-C14:0) in the periplasm. Phospholipase A2 (phosphatidate, n-C14:0) (periplasm) (EC 3.1.1.4), encoded by ECBD_4217.
- 1-tetradecanoyl-sn-glycerol 3-phosphate + H2O → Glycerol 3-phosphate + H+ + Tetradecanoate (n-C14:0) in the periplasm. Lysophospholipase L1 (2-acylglycerophosphotidate, n-C14:0) (periplasm) (EC 3.1.1.5), encoded by ECBD_3162.
- H2O + Phosphatidylglycerol (ditetradecanoyl, n-C14:0) → 2-Acyl-sn-glycero-3-phosphoglycerol (n-C14:0) + H+ + Tetradecanoate (n-C14:0) in the periplasm. Phospholipase A1 (phosphatidylglycerol, n-C14:0) (periplasm), encoded by ECBD_4217.
- H2O + Phosphatidylglycerol (ditetradecanoyl, n-C14:0) → 1-Acyl-sn-glycero-3-phosphoglycerol (n-C14:0) + H+ + Tetradecanoate (n-C14:0) in the periplasm. Phospholipase A2 (phosphatidylglycerol, n-C14:0) (periplasm), encoded by ECBD_4217.
- 1-Acyl-sn-glycero-3-phosphoglycerol (n-C14:0) + H2O → Glycerophosphoglycerol + H+ + Tetradecanoate (n-C14:0) in the periplasm. Lysophospholipase L1 (2-acylglycerophosphoglycerol, n-C14:0) (periplasm), encoded by ECBD_3162.
- 2 Phosphatidylglycerol (ditetradec-7-enoyl, n-C14:1) ⇌ Cardiolipin (tetratetradec-7-enoyl, n-C14:1) + Glycerol in the periplasm. Cardiolipin synthase (periplasmic, n-C14:1), encoded by ECBD_2834 or ECBD_2373.
- Cardiolipin (tetratetradec-7-enoyl, n-C14:1) + H2O → H+ + 1,2-ditetradec-7-enoyl-sn-glycerol 3-phosphate + Phosphatidylglycerol (ditetradec-7-enoyl, n-C14:1) in the periplasm. Cardiolipin hydrolase (periplasm, n-C14:1), no gene assigned.
- H2O + 1,2-ditetradec-7-enoyl-sn-glycerol 3-phosphate → 1,2-Diacyl-sn-glycerol (ditetradec-7-enoyl, n-C14:1) + Phosphate in the periplasm. Phosphatidate phosphatase (periplasmic, n-C14:1), encoded by ECBD_2341.
- H2O + 1,2-ditetradec-7-enoyl-sn-glycerol 3-phosphate → 2-tetradec-7-enoyl-sn-glycerol 3-phosphate + Tetradecenoate (n-C14:1) in the periplasm. Phospholipase A1 (phosphatidate, n-C14:1) (periplasm) (EC 3.1.1.32), encoded by ECBD_4217.
- H2O + 1,2-ditetradec-7-enoyl-sn-glycerol 3-phosphate → 1-tetradec-7-enoyl-sn-glycerol 3-phosphate + H+ + Tetradecenoate (n-C14:1) in the periplasm. Phospholipase A2 (phosphatidate, n-C14:1) (periplasm) (EC 3.1.1.4), encoded by ECBD_4217.
- 1-tetradec-7-enoyl-sn-glycerol 3-phosphate + H2O → Glycerol 3-phosphate + H+ + Tetradecenoate (n-C14:1) in the periplasm. Lysophospholipase L1 (2-acylglycerophosphotidate, n-C14:1) (periplasm) (EC 3.1.1.5), encoded by ECBD_3162.
- H2O + Phosphatidylglycerol (ditetradec-7-enoyl, n-C14:1) → 2-Acyl-sn-glycero-3-phosphoglycerol (n-C14:1) + H+ + Tetradecenoate (n-C14:1) in the periplasm. Phospholipase A1 (phosphatidylglycerol, n-C14:1) (periplasm), encoded by ECBD_4217.
- H2O + Phosphatidylglycerol (ditetradec-7-enoyl, n-C14:1) → 1-Acyl-sn-glycero-3-phosphoglycerol (n-C14:1) + H+ + Tetradecenoate (n-C14:1) in the periplasm. Phospholipase A2 (phosphatidylglycerol, n-C14:1) (periplasm), encoded by ECBD_4217.
- 1-Acyl-sn-glycero-3-phosphoglycerol (n-C14:1) + H2O → Glycerophosphoglycerol + H+ + Tetradecenoate (n-C14:1) in the periplasm. Lysophospholipase L1 (2-acylglycerophosphoglycerol, n-C14:1) (periplasm), encoded by ECBD_3162.
- 2 Phosphatidylglycerol (dihexadecanoyl, n-C16:0) ⇌ Cardiolipin (tetrahexadecanoyl, n-C16:0) + Glycerol in the periplasm. Cardiolipin synthase (periplasmic, n-C16:0), encoded by ECBD_2834 or ECBD_2373.
- Cardiolipin (tetrahexadecanoyl, n-C16:0) + H2O → H+ + 1,2-dihexadecanoyl-sn-glycerol 3-phosphate + Phosphatidylglycerol (dihexadecanoyl, n-C16:0) in the periplasm. Cardiolipin hydrolase (periplasm, n-C16:0), no gene assigned.
- H2O + 1,2-dihexadecanoyl-sn-glycerol 3-phosphate → 1,2-Diacyl-sn-glycerol (dihexadecanoyl, n-C16:0) + Phosphate in the periplasm. Phosphatidate phosphatase (periplasmic, n-C16:0) (EC 3.1.3.4), encoded by ECBD_2341.
- H2O + 1,2-dihexadecanoyl-sn-glycerol 3-phosphate → 2-hexadecanoyl-sn-glycerol 3-phosphate + Hexadecanoate (n-C16:0) in the periplasm. Phospholipase A1 (phosphatidate, n-C16:0) (periplasm) (EC 3.1.1.32), encoded by ECBD_4217.
- H2O + 1,2-dihexadecanoyl-sn-glycerol 3-phosphate → 1-hexadecanoyl-sn-glycerol 3-phosphate + H+ + Hexadecanoate (n-C16:0) in the periplasm. Phospholipase A2 (phosphatidate, n-C16:0) (periplasm) (EC 3.1.1.4), encoded by ECBD_4217.
- 1-hexadecanoyl-sn-glycerol 3-phosphate + H2O → Glycerol 3-phosphate + H+ + Hexadecanoate (n-C16:0) in the periplasm. Lysophospholipase L1 (2-acylglycerophosphotidate, n-C16:0) (periplasm) (EC 3.1.1.5), encoded by ECBD_3162.
- H2O + Phosphatidylglycerol (dihexadecanoyl, n-C16:0) → 2-Acyl-sn-glycero-3-phosphoglycerol (n-C16:0) + H+ + Hexadecanoate (n-C16:0) in the periplasm. Phospholipase A1 (phosphatidylglycerol, n-C16:0) (periplasm), encoded by ECBD_4217.
- H2O + Phosphatidylglycerol (dihexadecanoyl, n-C16:0) → 1-Acyl-sn-glycero-3-phosphoglycerol (n-C16:0) + H+ + Hexadecanoate (n-C16:0) in the periplasm. Phospholipase A2 (phosphatidylglycerol, n-C16:0) (periplasm), encoded by ECBD_4217.
- 1-Acyl-sn-glycero-3-phosphoglycerol (n-C16:0) + H2O → Glycerophosphoglycerol + H+ + Hexadecanoate (n-C16:0) in the periplasm. Lysophospholipase L1 (2-acylglycerophosphoglycerol, n-C16:0) (periplasm), encoded by ECBD_3162.
- 2 Phosphatidylglycerol (dihexadec-9-enoyl, n-C16:1) ⇌ Cardiolipin (tetrahexadec-9-enoyl, n-C16:1) + Glycerol in the periplasm. Cardiolipin synthase (periplasmic, n-C16:1), encoded by ECBD_2373 or ECBD_2834.
- Cardiolipin (tetrahexadec-9-enoyl, n-C16:1) + H2O → H+ + 1,2-dihexadec-9-enoyl-sn-glycerol 3-phosphate + Phosphatidylglycerol (dihexadec-9-enoyl, n-C16:1) in the periplasm. Cardiolipin hydrolase (periplasm, n-C16:1), no gene assigned.
- H2O + 1,2-dihexadec-9-enoyl-sn-glycerol 3-phosphate → 1,2-Diacyl-sn-glycerol (dihexadec-9-enoyl, n-C16:1) + Phosphate in the periplasm. Phosphatidate phosphatase (periplasmic, n-C16:1), encoded by ECBD_2341.
- H2O + 1,2-dihexadec-9-enoyl-sn-glycerol 3-phosphate → 2-hexadec-9-enoyl-sn-glycerol 3-phosphate + Hexadecenoate (n-C16:1) in the periplasm. Phospholipase A1 (phosphatidate, n-C16:1) (periplasm), encoded by ECBD_4217.
- H2O + 1,2-dihexadec-9-enoyl-sn-glycerol 3-phosphate → 1-hexadec-9-enoyl-sn-glycerol 3-phosphate + H+ + Hexadecenoate (n-C16:1) in the periplasm. Phospholipase A2 (phosphatidate, n-C16:1) (periplasm), encoded by ECBD_4217.
- 1-hexadec-9-enoyl-sn-glycerol 3-phosphate + H2O → Glycerol 3-phosphate + H+ + Hexadecenoate (n-C16:1) in the periplasm. Lysophospholipase L1 (2-acylglycerophosphotidate, n-C16:1) (periplasm), encoded by ECBD_3162.
- H2O + Phosphatidylglycerol (dihexadec-9-enoyl, n-C16:1) → 2-Acyl-sn-glycero-3-phosphoglycerol (n-C16:1) + H+ + Hexadecenoate (n-C16:1) in the periplasm. Phospholipase A1 (phosphatidylglycerol, n-C16:1) (periplasm), encoded by ECBD_4217.
- H2O + Phosphatidylglycerol (dihexadec-9-enoyl, n-C16:1) → 1-Acyl-sn-glycero-3-phosphoglycerol (n-C16:1) + H+ + Hexadecenoate (n-C16:1) in the periplasm. Phospholipase A2 (phosphatidylglycerol, n-C16:1) (periplasm), encoded by ECBD_4217.
- 1-Acyl-sn-glycero-3-phosphoglycerol (n-C16:1) + H2O → Glycerophosphoglycerol + H+ + Hexadecenoate (n-C16:1) in the periplasm. Lysophospholipase L1 (2-acylglycerophosphoglycerol, n-C16:1) (periplasm), encoded by ECBD_3162.
- 2 Phosphatidylglycerol (dioctadecanoyl, n-C18:0) ⇌ Cardiolipin (tetraoctadecanoyl, n-C18:0) + Glycerol in the periplasm. Cardiolipin synthase (periplasmic, n-C18:0), encoded by ECBD_2834 or ECBD_2373.
- Cardiolipin (tetraoctadecanoyl, n-C18:0) + H2O → H+ + 1,2-dioctadecanoyl-sn-glycerol 3-phosphate + Phosphatidylglycerol (dioctadecanoyl, n-C18:0) in the periplasm. Cardiolipin hydrolase (periplasm, n-C18:0), no gene assigned.
- H2O + 1,2-dioctadecanoyl-sn-glycerol 3-phosphate → 1,2-Diacyl-sn-glycerol (dioctadecanoyl, n-C18:0) + Phosphate in the periplasm. Phosphatidate phosphatase (periplasmic, n-C18:0), encoded by ECBD_2341.
- H2O + 1,2-dioctadecanoyl-sn-glycerol 3-phosphate → 2-octadecanoyl-sn-glycerol 3-phosphate + Octadecanoate (n-C18:0) in the periplasm. Phospholipase A1 (phosphatidate, n-C18:0) (periplasm) (EC 3.1.1.32), encoded by ECBD_4217.
- H2O + 1,2-dioctadecanoyl-sn-glycerol 3-phosphate → 1-octadecanoyl-sn-glycerol 3-phosphate + H+ + Octadecanoate (n-C18:0) in the periplasm. Phospholipase A2 (phosphatidate, n-C18:0) (periplasm) (EC 3.1.1.4), encoded by ECBD_4217.
- 1-octadecanoyl-sn-glycerol 3-phosphate + H2O → Glycerol 3-phosphate + H+ + Octadecanoate (n-C18:0) in the periplasm. Lysophospholipase L1 (2-acylglycerophosphotidate, n-C18:0) (periplasm) (EC 3.1.1.5), encoded by ECBD_3162.
- H2O + Phosphatidylglycerol (dioctadecanoyl, n-C18:0) → 2-Acyl-sn-glycero-3-phosphoglycerol (n-C18:0) + H+ + Octadecanoate (n-C18:0) in the periplasm. Phospholipase A1 (phosphatidylglycerol, n-C18:0) (periplasm), encoded by ECBD_4217.
- H2O + Phosphatidylglycerol (dioctadecanoyl, n-C18:0) → 1-Acyl-sn-glycero-3-phosphoglycerol (n-C18:0) + H+ + Octadecanoate (n-C18:0) in the periplasm. Phospholipase A2 (phosphatidylglycerol, n-C18:0) (periplasm), encoded by ECBD_4217.
- 1-Acyl-sn-glycero-3-phosphoglycerol (n-C18:0) + H2O → Glycerophosphoglycerol + H+ + Octadecanoate (n-C18:0) in the periplasm. Lysophospholipase L1 (2-acylglycerophosphoglycerol, n-C18:0) (periplasm), encoded by ECBD_3162.
- 2 Phosphatidylglycerol (dioctadec-11-enoyl, n-C18:1) ⇌ Cardiolipin (tetraoctadec-11-enoyl, n-C18:1) + Glycerol in the periplasm. Cardiolipin synthase (periplasmic, n-C18:1), encoded by ECBD_2834 or ECBD_2373.
- Cardiolipin (tetraoctadec-11-enoyl, n-C18:1) + H2O → H+ + 1,2-dioctadec-11-enoyl-sn-glycerol 3-phosphate + Phosphatidylglycerol (dioctadec-11-enoyl, n-C18:1) in the periplasm. Cardiolipin hydrolase (periplasm, n-C18:1), no gene assigned.
- H2O + 1,2-dioctadec-11-enoyl-sn-glycerol 3-phosphate → 1,2-Diacyl-sn-glycerol (dioctadec-11-enoyl, n-C18:1) + Phosphate in the periplasm. Phosphatidate phosphatase (periplasmic, n-C18:1), encoded by ECBD_2341.
- H2O + 1,2-dioctadec-11-enoyl-sn-glycerol 3-phosphate → 2-octadec-11-enoyl-sn-glycerol 3-phosphate + Octadecenoate (n-C18:1) in the periplasm. Phospholipase A1 (phosphatidate, n-C18:1) (periplasm), encoded by ECBD_4217.
- H2O + 1,2-dioctadec-11-enoyl-sn-glycerol 3-phosphate → 1-octadec-11-enoyl-sn-glycerol 3-phosphate + H+ + Octadecenoate (n-C18:1) in the periplasm. Phospholipase A2 (phosphatidate, n-C18:1) (periplasm), encoded by ECBD_4217.
- 1-octadec-11-enoyl-sn-glycerol 3-phosphate + H2O → Glycerol 3-phosphate + H+ + Octadecenoate (n-C18:1) in the periplasm. Lysophospholipase L1 (2-acylglycerophosphotidate, n-C18:1) (periplasm), encoded by ECBD_3162.
- H2O + Phosphatidylglycerol (dioctadec-11-enoyl, n-C18:1) → 2-Acyl-sn-glycero-3-phosphoglycerol (n-C18:1) + H+ + Octadecenoate (n-C18:1) in the periplasm. Phospholipase A1 (phosphatidylglycerol, n-C18:1) (periplasm), encoded by ECBD_4217.
- H2O + Phosphatidylglycerol (dioctadec-11-enoyl, n-C18:1) → 1-Acyl-sn-glycero-3-phosphoglycerol (n-C18:1) + H+ + Octadecenoate (n-C18:1) in the periplasm. Phospholipase A2 (phosphatidylglycerol, n-C18:1) (periplasm), encoded by ECBD_4217.
- 1-Acyl-sn-glycero-3-phosphoglycerol (n-C18:1) + H2O → Glycerophosphoglycerol + H+ + Octadecenoate (n-C18:1) in the periplasm. Lysophospholipase L1 (2-acylglycerophosphoglycerol, n-C18:1) (periplasm), encoded by ECBD_3162.
- H2O + Phosphatidylglycerophosphate (ditetradecanoyl, n-C14:0) → Phosphatidylglycerol (ditetradecanoyl, n-C14:0) + Phosphate in the periplasm. Phosphatidylglycerol phosphate phosphatase (periplasm, n-C14:0), encoded by ECBD_3243 or ECBD_2341.
- H2O + Phosphatidylglycerophosphate (ditetradec-7-enoyl, n-C14:1) → Phosphatidylglycerol (ditetradec-7-enoyl, n-C14:1) + Phosphate in the periplasm. Phosphatidylglycerol phosphate phosphatase (periplasm, n-C14:1), encoded by ECBD_3243 or ECBD_2341.
- H2O + Phosphatidylglycerophosphate (dihexadecanoyl, n-C16:0) → Phosphatidylglycerol (dihexadecanoyl, n-C16:0) + Phosphate in the periplasm. Phosphatidylglycerol phosphate phosphatase (periplasm, n-C16:0) (EC 3.1.3.27), encoded by ECBD_3243 or ECBD_2341.
- H2O + Phosphatidylglycerophosphate (dihexadec-9-enoyl, n-C16:1) → Phosphatidylglycerol (dihexadec-9-enoyl, n-C16:1) + Phosphate in the periplasm. Phosphatidylglycerol phosphate phosphatase (periplasm, n-C16:1) (EC 3.1.3.27), encoded by ECBD_3243 or ECBD_2341.
- H2O + Phosphatidylglycerophosphate (dioctadecanoyl, n-C18:0) → Phosphatidylglycerol (dioctadecanoyl, n-C18:0) + Phosphate in the periplasm. Phosphatidylglycerol phosphate phosphatase (periplasm, n-C18:0) (EC 3.1.3.27), encoded by ECBD_3243 or ECBD_2341.
- H2O + Phosphatidylglycerophosphate (dioctadec-11-enoyl, n-C18:1) → Phosphatidylglycerol (dioctadec-11-enoyl, n-C18:1) + Phosphate in the periplasm. Phosphatidylglycerol phosphate phosphatase (periplasm, n-C18:1) (EC 3.1.3.27), encoded by ECBD_3243 or ECBD_2341.
- H2O + Phosphatidylethanolamine (didodecanoyl, n-C12:0) → 2-Acyl-sn-glycero-3-phosphoethanolamine (n-C12:0) + Dodecanoate (n-C12:0) + H+ in the periplasm. Phospholipase A1 (phosphatidylethanolamine, n-C12:0) (periplasm), encoded by ECBD_4217.
- H2O + Phosphatidylethanolamine (ditetradecanoyl, n-C14:0) → 2-Acyl-sn-glycero-3-phosphoethanolamine (n-C14:0) + H+ + Tetradecanoate (n-C14:0) in the periplasm. Phospholipase A1 (phosphatidylethanolamine, n-C14:0) (periplasm), encoded by ECBD_4217.
- H2O + Phosphatidylethanolamine (ditetradec-7-enoyl, n-C14:1) → 2-Acyl-sn-glycero-3-phosphoethanolamine (n-C14:1) + H+ + Tetradecenoate (n-C14:1) in the periplasm. Phospholipase A1 (phosphatidylethanolamine, n-C14:1) (periplasm), encoded by ECBD_4217.
- H2O + Phosphatidylethanolamine (dihexadecanoyl, n-C16:0) → 2-Acyl-sn-glycero-3-phosphoethanolamine (n-C16:0) + H+ + Hexadecanoate (n-C16:0) in the periplasm. Phospholipase A1 (phosphatidylethanolamine, n-C16:0) (periplasm) (EC 3.1.1.32), encoded by ECBD_4217.
- H2O + Phosphatidylethanolamine (dihexadec-9enoyl, n-C16:1) → 2-Acyl-sn-glycero-3-phosphoethanolamine (n-C16:1) + H+ + Hexadecenoate (n-C16:1) in the periplasm. Phospholipase A1 (phosphatidylethanolamine, n-C16:1) (periplasm), encoded by ECBD_4217.
- H2O + Phosphatidylethanolamine (dioctadecanoyl, n-C18:0) → 2-Acyl-sn-glycero-3-phosphoethanolamine (n-C18:0) + H+ + Octadecanoate (n-C18:0) in the periplasm. Phospholipase A1 (phosphatidylethanolamine, n-C18:0) (periplasm) (EC 3.1.1.32), encoded by ECBD_4217.
- H2O + Phosphatidylethanolamine (dioctadec-11-enoyl, n-C18:1) → 2-Acyl-sn-glycero-3-phosphoethanolamine (n-C18:1) + H+ + Octadecenoate (n-C18:1) in the periplasm. Phospholipase A1 (phosphatidylethanolamine, n-C18:1) (periplasm), encoded by ECBD_4217.
- H2O + Phosphatidylethanolamine (didodecanoyl, n-C12:0) → 1-Acyl-sn-glycero-3-phosphoethanolamine (n-C12:0) + Dodecanoate (n-C12:0) + H+ in the periplasm. Phospholipase A2 (phosphatidylethanolamine, n-C12:0) (periplasm), encoded by ECBD_4217.
- 1-Acyl-sn-glycero-3-phosphoethanolamine (n-C12:0) + H2O → Dodecanoate (n-C12:0) + Sn-Glycero-3-phosphoethanolamine + H+ in the periplasm. Lysophospholipase L1 (2-acylglycerophosphoethanolamine, n-C12:0) (periplasm), encoded by ECBD_3162.
- Sn-Glycero-3-phosphoethanolamine + H2O → Ethanolamine + Glycerol 3-phosphate + H+ in the periplasm. Glycerophosphodiester phosphodiesterase (Glycerophosphoethanolamine) (EC 3.1.4.46, 3.1.4.2), encoded by ECBD_1421.
- H2O + Phosphatidylethanolamine (ditetradecanoyl, n-C14:0) → 1-Acyl-sn-glycero-3-phosphoethanolamine (n-C14:0) + H+ + Tetradecanoate (n-C14:0) in the periplasm. Phospholipase A2 (phosphatidylethanolamine, n-C14:0) (periplasm), encoded by ECBD_4217.
- 1-Acyl-sn-glycero-3-phosphoethanolamine (n-C14:0) + H2O → Sn-Glycero-3-phosphoethanolamine + H+ + Tetradecanoate (n-C14:0) in the periplasm. Lysophospholipase L1 (2-acylglycerophosphoethanolamine, n-C14:0) (periplasm), encoded by ECBD_3162.
- H2O + Phosphatidylethanolamine (ditetradec-7-enoyl, n-C14:1) → 1-Acyl-sn-glycero-3-phosphoethanolamine (n-C14:1) + H+ + Tetradecenoate (n-C14:1) in the periplasm. Phospholipase A2 (phosphatidylethanolamine, n-C14:1) (periplasm), encoded by ECBD_4217.
- 1-Acyl-sn-glycero-3-phosphoethanolamine (n-C14:1) + H2O → Sn-Glycero-3-phosphoethanolamine + H+ + Tetradecenoate (n-C14:1) in the periplasm. Lysophospholipase L1 (2-acylglycerophosphoethanolamine, n-C14:1) (periplasm), encoded by ECBD_3162.
- H2O + Phosphatidylethanolamine (dihexadecanoyl, n-C16:0) → 1-Acyl-sn-glycero-3-phosphoethanolamine (n-C16:0) + H+ + Hexadecanoate (n-C16:0) in the periplasm. Phospholipase A2 (phosphatidylethanolamine, n-C16:0) (periplasm), encoded by ECBD_4217.
- 1-Acyl-sn-glycero-3-phosphoethanolamine (n-C16:0) + H2O → Sn-Glycero-3-phosphoethanolamine + H+ + Hexadecanoate (n-C16:0) in the periplasm. Lysophospholipase L1 (2-acylglycerophosphoethanolamine, n-C16:0) (periplasm), encoded by ECBD_3162.
- H2O + Phosphatidylethanolamine (dihexadec-9enoyl, n-C16:1) → 1-Acyl-sn-glycero-3-phosphoethanolamine (n-C16:1) + H+ + Hexadecenoate (n-C16:1) in the periplasm. Phospholipase A2 (phosphatidylethanolamine, n-C16:1) (periplasm), encoded by ECBD_4217.
- 1-Acyl-sn-glycero-3-phosphoethanolamine (n-C16:1) + H2O → Sn-Glycero-3-phosphoethanolamine + H+ + Hexadecenoate (n-C16:1) in the periplasm. Lysophospholipase L1 (2-acylglycerophosphoethanolamine, n-C16:1) (periplasm), encoded by ECBD_3162.
- H2O + Phosphatidylethanolamine (dioctadecanoyl, n-C18:0) → 1-Acyl-sn-glycero-3-phosphoethanolamine (n-C18:0) + H+ + Octadecanoate (n-C18:0) in the periplasm. Phospholipase A2 (phosphatidylethanolamine, n-C18:0) (periplasm), encoded by ECBD_4217.
- 1-Acyl-sn-glycero-3-phosphoethanolamine (n-C18:0) + H2O → Sn-Glycero-3-phosphoethanolamine + H+ + Octadecanoate (n-C18:0) in the periplasm. Lysophospholipase L1 (2-acylglycerophosphoethanolamine, n-C18:0) (periplasm), encoded by ECBD_3162.
- H2O + Phosphatidylethanolamine (dioctadec-11-enoyl, n-C18:1) → 1-Acyl-sn-glycero-3-phosphoethanolamine (n-C18:1) + H+ + Octadecenoate (n-C18:1) in the periplasm. Phospholipase A2 (phosphatidylethanolamine, n-C18:1) (periplasm), encoded by ECBD_4217.
- 1-Acyl-sn-glycero-3-phosphoethanolamine (n-C18:1) + H2O → Sn-Glycero-3-phosphoethanolamine + H+ + Octadecenoate (n-C18:1) in the periplasm. Lysophospholipase L1 (2-acylglycerophosphoethanolamine, n-C18:1) (periplasm), encoded by ECBD_3162.

Subsystem: Glycerophospholipid Metabolism